A lipid-related gene of Caenorhabditis elegans (LIPID MAPS Proteome Database).

Similarity: Belongs to the calycin superfamily. Fatty-acid binding protein (FABP) family.
GO function: lipid binding (IEA); transporter activity (IEA)
Domains: Calycin; Calycin-like; Cytosolic fatty-acid binding; Lipocalin/cytosolic fatty-acid binding domain

The entry described above is lbp-9, Protein LBP-9 (Caenorhabditis elegans).